Methanogenesis from CO(2) in Methanosphaera stadtmanae (strain ATCC 43021 / DSM 3091 / JCM 11832 / MCB-3)

Class: One-carbon metabolism

Sub-pathway: methyl-coenzyme M from 5,10-methylene-5,6,7,8-tetrahydromethanopterin
Step 2 of 2: Tetrahydromethanopterin S-methyltransferase subunit A, gene mtrA (Msp_0304), UniProt Q2NI29, EC 7.2.1.4
  5-methyl-5,6,7,8-tetrahydromethanopterin + coenzyme M + 2 Na(+)(in) = 5,6,7,8-tetrahydromethanopterin + methyl-coenzyme M + 2 Na(+)(out) [RHEA:53492]
  Cofactors: 5-hydroxybenzimidazolylcob(I)amide
  Location: Cell membrane; Single-pass membrane protein
  Evidence for the pathway: by sequence model
